NTSR2 (neurotensin receptor 2)
Signalling relations curated in SPIKE. Organism: Homo sapiens.

Member of: Rhodopsin-beta (family)